CDP-4-dehydro-3,6-dideoxy-D-glucose biosynthesis (MetaCyc pathway; reactions matched in BKMS-react)

1. CDP-4-dehydro-3,6-dideoxy-D-glucose + NADP+ + H2O <=> CDP-4-dehydro-6-deoxy-D-glucose + NADPH + H+
   enzyme: CDP-4-dehydro-6-deoxyglucose reductase (EC 1.17.1.1)
   note: NAD+ (see R03391)   multi-step reaction; natural substrates, multi-step reaction
   ids: KEGG R03392; MetaCyc 1.17.1.1-RXN; BRENDA BR40372
2. CDP-4-dehydro-3,6-dideoxy-D-glucose + NAD+ + H2O <=> CDP-4-dehydro-6-deoxy-D-glucose + NADH + H+
   enzyme: CDP-4-dehydro-6-deoxyglucose reductase (EC 1.17.1.1)
   note: NADP+ (see R03392)   multi-step reaction; natural substrates, multi-step reaction
   ids: KEGG R03391; MetaCyc 1.17.1.1-RXN_WOP; BRENDA BR40372_WOP
3. CTP + alpha-D-glucose 1-phosphate = diphosphate + CDP-glucose
   enzyme: glucose-1-phosphate thymidylyltransferase (EC 2.7.7.24) [Escherichia coli K-12 rfbA, rffH; Bacillus subtilis subsp. subtilis str. 168 rmlA]; glucose-1-phosphate cytidylyltransferase (EC 2.7.7.33) [Bacillus subtilis subsp. subtilis str. 168 yfnH]; UTP-glucose-1-phosphate uridylyltransferase (EC 2.7.7.9) [Homo sapiens UGP2; Mus musculus Ugp2; Saccharomyces cerevisiae S288C UGP1, YHL012W; Escherichia coli K-12 galF, galU; Arabidopsis thaliana GLCNAC1PUT2, UGP1, UGP2, UGP3; Bacillus subtilis subsp. subtilis str. 168 gtaB, yngB, ytdA]
   note: natural substrates
   ids: KEGG R00956; MetaCyc 2.7.7.33-RXN; SABIO-RK 1269; BRENDA BR47879
4. CDP-glucose <=> CDP-4-dehydro-6-deoxy-D-glucose + H2O
   enzyme: CDP-glucose 4,6-dehydratase (EC 4.2.1.45)
   note: natural substrates
   ids: KEGG R02426; MetaCyc CDP-GLUCOSE-46-DEHYDRATASE-RXN; BRENDA BR3396
Gene names in square brackets are Swiss-Prot proteins with that EC number.